Reaction: beta-alaninamide + H2O = beta-alanine + NH4(+)
Mass and charge balanced.

The same reaction in each source database:
- BiGG: Beta-Alanine + Ammonium = H2O H2O + Beta Alaninamide
- KEGG: beta-Alaninamide + H2O <=> beta-Alanine + Ammonia
- MetaCyc: beta-alaninamide + H2O => beta-alanine + ammonium
- Rhea: beta-alaninamide + H2O = beta-alanine + NH4(+)
- ModelSEED: H2O + beta-Alaninamide = NH3 + beta-Alanine
- ModelSEED: H2O + beta-Alaninamide = beta-Alanine + NH4+

Names: Beta Alaninamide amidohydrolase; beta-alaninamide amidohydrolase; (R)-piperazine-2-carboxamide amidohydrolase; beta-Alaninamide amidohydrolase; (R)-amidase; R-amidase; R-stereospecific amidase; R09648
EC numbers: 3.5.1.100 ((R)-amidase)
Source identifiers: BiGG BALAMDAH, KEGG R09648, MetaCyc RXN-10760, Rhea 26546, ModelSEED rxn16491, ModelSEED rxn46113
MetaNetX MNXR113062
